Organism: Pseudomonas aeruginosa PAO1
Location: Cytoplasmic
General function: oxidation-reduction process
Specific function: oxidoreductase activity

Protein: hypothetical protein (PA3424)